Ankrah2021 - Genome scale metabolic model of Drosophila gut microbe Lactobacillus brevis (BioModels MODEL2002040005): Pyrimidine metabolism (UMP biosynthesis)
Organism: Levilactobacillus brevis
5 reactions and 4 genes.

reaction | equation | compartment | EC | gene rule | PMID
ASPCT: Aspartate carbamoyltransferase | L-Aspartate + Carbamoyl phosphate -> N-Carbamoyl-L-aspartate + H+ + Phosphate | cytoplasm | 2.1.3.2 | LbDm2_1577 | -
DHORTS: Dihydroorotase | N-Carbamoyl-L-aspartate + H+ <-> (S)-Dihydroorotate + H2O | cytoplasm | 3.5.2.3 | - | -
DHORD6: Dihydoorotic acid dehydrogenase NAD | (S)-Dihydroorotate + Nicotinamide adenine dinucleotide <-> H+ + Nicotinamide adenine dinucleotide - reduced + Orotate | cytoplasm | 1.3.1.14 | - | -
ORPT: Orotate phosphoribosyltransferase | Orotate + 5-Phospho-alpha-D-ribose 1-diphosphate -> Orotidine 5-phosphate + Diphosphate | cytoplasm | 2.4.2.10 | LbDm2_1808 or LbDm2_0579 | -
OMPDC: Orotidine-5'-phosphate decarboxylase | H+ + Orotidine 5-phosphate -> CO2 + UMP | cytoplasm | 4.1.1.23 | LbDm2_1809 | -

Genes: LbDm2_1577, LbDm2_1808, LbDm2_0579, LbDm2_1809